MIR181B1 (Homo sapiens): relations recorded in Comparative Toxicogenomics Database

MIR181B1 is affected by Licochalcone B [PMID 33647349]; Resveratrol [PMID 23557933]; benzo[a]pyrene [PMID 27901495]; cadmium atom [PMID 24376830]; formaldehyde [PMID 21147603]; hydrogen peroxide [PMID 34655286]; solanine [PMID 34655286].